Pathway figure: Shows Jak/stat pathway analysis for the TO-VS-IFN/SAV3 and TO-VS-SAV3 using the KEGG pathway software analysis
Paper: A de novo transcriptome analysis shows that modulation of the JAK-STAT signaling pathway by salmonid alphavirus subtype 3 favors virus replication in macrophage/dendritic-like TO-cells. Cheng Xu, et al. BMC Genomics. 2016;17:390. PMC4878077, Fig. 5
Possible Homo sapiens genes, matched automatically to the figure's text: CBL, EPO, STAM, IL2, IL3, PIM1, IL6

Caption: Shows Jak/stat pathway analysis for the TO-VS-IFN/SAV3 and TO-VS-SAV3 using the KEGG pathway software analysis. a shows the Jak/stat network pathway for the TO-VS-IFN/SAV3 while b shows the Jak/statcnetwork pathway of the TO-VS-SAV3. Red square depicts upregulated genes while the green square show the downregulated genes in the pathway. A mixed shading of red/green squares represents a mixed population of upregulated and downregulated genes. Note that there were more downregulated genes in the TO-VS-SAV3 (Fig. 5A) than in the TO-VS-IFN/SAV3 (Fig. 5B)
